ANO9 (anoctamin 9)
Signalling relations curated in SPIKE. Organism: Homo sapiens.

- Downstream: ANO9 activates (+) STAT1 by physical interaction [Youlyouz-Marfak 2008, PMID 17992189]